Triosephosphate isomerase (TPI1, UniProt P60174)

Organism: Homo sapiens
EC: 5.3.1.1
Copies in the complex: 2

Reactions catalysed:
Dihydroxyacetone phosphate <=> D-Glyceraldehyde 3-phosphate